Caption: Purine pathway: AMP, adenosine 5′-monophosphate; ADP, adenosine 5′-diphosphate; ATP, adenosine 5′-triphosphate; IMP, inosine 5′-monophosphate; XMP, xanthosine 5′-monophosphate; GMP, guanosine 5′-monophosphate; MTA, methylthioadenosine; MTI, methylthioinosine; AdS, adenylosuccinate; hADA, human adenosine deaminase; hPNP, human purine nucleoside phosphorylase; hHGPRT, human hypoxanthine-guanine phosphoribosyl transferase; hAK, human adenosine kinase; hAMPDA, human adenosine 5′-monophosphate deaminase; hAPRT, human adenine phosphoribosyl transferase; Pf ADA, P. falciparum adenosine deaminase; Pf PNP, P. falciparum purine nucleoside phosphorylase; Pf HGXPRT, P. falciparum hypoxanthine-guanine-xanthine phosphoribosyl transferase; Pf AMPDA, P. falciparum adenosine 5′-monophosphate deaminase; Pf IMPDH, P. falciparum inosine 5′-monophosphate dehydrogenase; Pf GMPs, P. falciparum guanosine 5′-monophosphate synthase; Pf AdSS, adenylosuccinate synthase; Pf AdSL, adenylosuccinate lyase. Polyamine pathway: AdoMet, S-adenosylmethionine; AdoHC, S-adenosylhomocysteine; HC, homocysteine; Met, methionine; dcAdoMet, decarboxylated S-adenosylmethionine; Pf SpdSyn, P. falciparum spermidine synthase; Pf ODCAdoMetDC, P. falciparum ornithine decarboxylase/S-adenosylmethionine decarboxylase; Pf MetTfase, P. falciparum methyltransferase(s); Pf AHC, P. falciparum S-adenosyl homocysteinase; Pf MetSyn, P. falciparum methionine synthase; Pf AdoMetSyn, P. falciparum S-adenosylmethionine synthase. The metabolically favored direction is indicated with bold arrows on reversible steps. The metabolic step inhibited by BCX4945 is indicated in red. Nucleoside/nucleobase transporters are indicated on each membrane: human erythrocyte nucleoside transporter (brown), P. falciparum NT1 transporter (blue) and yet-to-be characterized adenosine 5′-monophosphate transporter (purple).
Paper: Plasmodium falciparum Parasites Are Killed by a Transition State Analogue of Purine Nucleoside Phosphorylase in a Primate Animal Model. María B. Cassera, et al. PLoS One. 2011;6(11):e26916. PMC3214022, F1
Pathway figure: Plasmodium falciparum Parasites Are Killed by a Transition State Analogue of Purine Nucleoside Phosphorylase in a Primate Animal Model
